# MRPS18B
Organism: Homo sapiens
Identifier: Q9Y676
Protein name: Small ribosomal subunit protein mS40

Regulation collected from pathway and interaction resources:
1. MYC (Myc proto-oncogene protein) activates MRPS18B [SPIKE; PMID 17093053]
2. Signalling regulators without a cited paper, each acts on MRPS18B: CDK2 [HPRD, PhosphoSite, iPTMnet]
3. AR (Androgen receptor) regulates transcription of MRPS18B [HTRIdb; PMID 20610535]
4. CREB1 (Cyclic AMP-responsive element-binding protein 1) induces transcription of MRPS18B [IntAct; PMID 24315104]
5. FOXP3 (Forkhead box protein P3) regulates transcription of MRPS18B [HTRIdb; PMID 20554955]
6. HIF1A (Hypoxia-inducible factor 1-alpha) regulates transcription of MRPS18B [HTRIdb; PMID 19828020]
7. NCOR1 (Nuclear receptor corepressor 1) induces transcription of MRPS18B [IntAct; PMID 24315104]
8. YY1 (Transcriptional repressor protein YY1) represses transcription of MRPS18B [HOCOMOCO, JASPAR, ORegAnno, DoRothEA confidence A; PMID 22951020]
9. Phosphorylation at Ser49 by CDK2 [HPRD, PhosphoSite]
10. Binding partners, no direction known: EWSR1 [HPRD, InnateDB, SPIKE; PMID 16189514, 16713569]; MRPS27 [HINT, IntAct; PMID 22003127, 30962385, 32522994, 32737313, 32812867, 33243891, 33602856, 33961781, 34127662, 35676484, 36480258, 36482135, 37141370, 37503168]; NFKBIL1 [InnateDB, SPIKE; PMID 17353931]; RB1 [DIP, HINT; PMID 18391203, 17086389]

Intercellular roles and location: intracellular